L-threonine biosynthesis in Methanococcus aeolicus (strain ATCC BAA-1280 / DSM 17508 / OCM 812 / Nankai-3)

Class: Amino-acid biosynthesis

Sub-pathway: L-threonine from L-aspartate
Step 4 of 5: Homoserine kinase, gene thrB (Maeo_0833), UniProt A6UV93, EC 2.7.1.39
  L-homoserine + ATP = O-phospho-L-homoserine + ADP + H(+) [RHEA:13985]
  Location: Cytoplasm
  Function: Catalyzes the ATP-dependent phosphorylation of L-homoserine to L-homoserine phosphate.
  Evidence for the pathway: by sequence model
